CNTN5 (Homo sapiens): relations recorded in Comparative Toxicogenomics Database

CNTN5 is affected by 17beta-estradiol [PMID 20106945]; Aflatoxin B2 alpha [PMID 30157460]; N-methyl-4-phenylpyridinium [PMID 24810058]; O-methyleugenol [PMID 32234424]; Resveratrol [PMID 23557933]; S-(1,2-dichlorovinyl)-L-cysteine [PMID 35811015]; aflatoxin B1 [PMID 27153756, 30157460]; amphotericin B [PMID 28534445]; benzo[a]pyrene [PMID 22316170, 27901495, 30157460]; benzo[e]pyrene [PMID 30157460]; bis(2-ethylhexyl) phthalate [PMID 31163220]; lipopolysaccharide [PMID 35811015]; methapyrilene [PMID 30157460]; sunitinib [PMID 31533062].